MNXR171606: reaction in the MetaNetX namespace

Reaction: reduced [NADPH--hemoprotein reductase] + (S)-eriodictyol + O2 = oxidized [NADPH--hemoprotein reductase] + (2S)-dihydrotricetin + H2O
Not balanced or not checked.
Compounds:
- reduced [NADPH--hemoprotein reductase] (MNXM1090405; rheaG:11964)
- (S)-eriodictyol (MNXM1326; chebi:28412), C15H12O6, charge 0, SMILES O=C1C[C@@H](C2=CC(O)=C(O)C=C2)OC2=C1C(O)=CC(O)=C2
- O2 (MNXM735438; chebi:15379), O2, charge 0, SMILES O=O
- oxidized [NADPH--hemoprotein reductase] (MNXM1090406; rheaG:11965)
- (2S)-dihydrotricetin (MNXM739729; chebi:48026), C15H12O7, charge 0, SMILES O=C1C[C@@H](C2=CC(O)=C(O)C(O)=C2)OC2=C1C(O)=CC(O)=C2
- H2O (WATER; mnx:WATER), H2O, charge 0, SMILES [H]O[H]

The same reaction in each source database:
- Rhea 61100: (S)-eriodictyol + reduced [NADPH--hemoprotein reductase] + O2 = (2S)-dihydrotricetin + oxidized [NADPH--hemoprotein reductase] + H2O + H(+)
